a-2-oxoglutarate-dehydrogenase-E2-protei (cpd36721) in ModelSEED biochemistry

formula C15H29N2O2R2, charge 1; SMILES *CC(=O)[C@H](CCCCNC(=O)CCCCCCC)[NH2+]*

Synonyms: a [2-oxoglutarate-dehydrogenase E2 protein] N6-octanoyl-L-lysine

MetaCyc a-2-oxoglutarate-dehydrogenase-E2-protei

Formed in:
- Octanoyl-CoA + 2-oxoglutarate-dehydrogenase-E2-lipoyl-c <=> CoA + H+ + a-2-oxoglutarate-dehydrogenase-E2-protei (rxn40983)
Consumed in:
- 2 S-Adenosyl-L-methionine + 2 Reduced-2Fe-2S-Ferredoxins + 2 Sulfurated-Sulfur-Acceptors + a-2-oxoglutarate-dehydrogenase-E2-protei <=> 2 L-Methionine + 2 H+ + 2 5'-Deoxyadenosine + 2 Oxidized-2Fe-2S-Ferredoxins + Oxo-glutarate-dehydrogenase-lipoyl + 2 Unsulfurated-Sulfur-Acceptors (rxn43697)